3-{[(1S,2R,4aR,6R,8aS)-2-(but-2-en-2-yl)-3,4a,6-trimethyl-1,2,4a,5,6,7,8,8a-octahydronaphthalen-1-yl](hydroxy)methylidene}-5-(2-methylpropyl)-2,3-dihydro-1H-pyrrol-2-one + O2 = myceliothermophin E + H2O2
Rhea reaction RHEA:67304

Left side:
- 3-{[(1S,2R,4aR,6R,8aS)-2-(but-2-en-2-yl)-3,4a,6-trimethyl-1,2,4a,5,6,7,8,8a-octahydronaphthalen-1-yl](hydroxy)methylidene}-5-(2-methylpropyl)-2,3-dihydro-1H-pyrrol-2-one: CHEBI:169935; formula C26H39NO2, charge 0; SMILES C/C=C(\C)[C@@H]1C(C)=C[C@]2(C)C[C@H](C)CC[C@H]2[C@@H]1/C(O)=C1\C=C(CC(C)C)NC1=O
- O2 [dioxygen]: CHEBI:15379; formula O2, charge 0; SMILES O=O
Right side:
- myceliothermophin E: CHEBI:167709; formula C26H37NO2, charge 0; SMILES C/C=C(\C)[C@@H]1C(C)=C[C@]2(C)C[C@H](C)CC[C@H]2[C@@H]1C(=O)C1=C/C(=C/C(C)C)NC1=O
- H2O2 [hydrogen peroxide]: CHEBI:16240; formula H2O2, charge 0; SMILES OO
Reaction SMILES (left to right): [H][C@@]12CC[C@@H](C)C[C@@]1(C)/C=C(/C)[C@@H](/C(C)=C/C)[C@H]2/C(O)=C1\C=C(CC(C)C)NC1=O.O=O>>[H][C@@]12CC[C@@H](C)C[C@@]1(C)/C=C(/C)[C@@H](/C(C)=C/C)[C@H]2C(=O)C1=C/C(=C/C(C)C)NC1=O.[H]OO[H]
Status: approved, chemically balanced.
Comment: This reaction can occur spontaneously.

Literature: PMID:27960349
